NT5C2 (5-nucleotidase, cytosolic II)
Signalling relations curated in SPIKE. Organism: Homo sapiens.

- Interacts with: NT5C2 (Y2H) [PMID 16189514]; NT5C2 (Y2H) [PMID 16189514]; NUDT18 (Y2H) [PMID 16189514]; NOC4L (Y2H) [PMID 16189514, 17145710]; FXR2 (IP) [PMID 16189514, 16713569]; MOB3B (IP) [PMID 16189514]; NME7 (IP) [PMID 16189514]